Diethylcarbamazine
Homo sapiens, Comparative Toxicogenomics Database, MeSH D004049

Diethylcarbamazine results in increased activity of protein:
- CYP2C19 (PMID 11124226)

Effects on cell and tissue processes:
- [sodium arsenite affects heterocycle metabolic process] which results in decreased abundance of Diethylcarbamazine, in Hep G2 Cells (PMID 38734222)
- [[Albendazole co-treated with Ivermectin co-treated with Diethylcarbamazine] results in increased secretion of Antigens] which results in increased positive regulation of inflammatory response to antigenic stimulus, in Blood (PMID 31557154)
